Organism: Pseudomonas aeruginosa PAO1
Location: Cytoplasmic
General function: biosynthetic process, single-species biofilm formation, extracellular polysaccharide biosynthetic process
Specific function: transferase activity, transferring glycosyl groups, transferase activity, transferring glycosyl groups

Protein: PelF PelF (pelF, PA3059)